methamidophos
Electrophorus electricus, Comparative Toxicogenomics Database, MeSH C014655

Methamidophos analog results in decreased activity of protein:
- ACHE (PMID 17032020)

Methamidophos results in decreased activity of protein:
- ACHE (PMID 15522598)

Interactions in context:
- asoxime chloride inhibits the reaction [methamidophos results in decreased activity of ACHE protein] (PMID 3240095)
- Obidoxime Chloride inhibits the reaction [methamidophos results in decreased activity of ACHE protein] (PMID 3240095, 7059283)
- trimethylene-bis(4-hydroxyiminomethylpyridinium) inhibits the reaction [methamidophos results in decreased activity of ACHE protein] (PMID 7059283)
